MNXR207131: reaction in the MetaNetX namespace

Reaction: CO2 + acyl carrier protein + 3-Oxododecanoyl-ACP = Decanoyl-ACP + Malonyl-[acyl-carrier protein]
Not balanced or not checked.
Compounds:
- CO2 (MNXM13; chebi:16526), CO2, charge 0, SMILES O=C=O
- acyl carrier protein (MNXM1563620; vmhM:ACP), H4S*, charge 0, SMILES [H]S[*]([H])([H])[H]
- 3-Oxododecanoyl-ACP (MNXM1563648; vmhM:HC01599), C12H21O2S*, charge 0, SMILES [*]SC(=O)CC(=O)CCCCCCCCC
- Decanoyl-ACP (MNXM1563647; vmhM:HC01598), C10H19OS*, charge 0, SMILES [*]SC(=O)CCCCCCCCC
- Malonyl-[acyl-carrier protein] (MNXM1564024; vmhM:malACP), C3H3O3S*, charge 0, SMILES [*]SC(=O)CC(=O)O

The same reaction in each source database:
- VMH r0768: h + Malonyl-[acyl-carrier protein] + Decanoyl-ACP => Carbon dioxide + acyl carrier protein + 3-Oxododecanoyl-ACP
